Organism: Pseudoalteromonas atlantica (strain T6c / ATCC BAA-1087)

Member: 3-ketoacyl-CoA thiolase, gene fadA (Patl_0202), UniProt Q15ZF4, EC 2.3.1.16
  an acyl-CoA + acetyl-CoA = a 3-oxoacyl-CoA + CoA [RHEA:21564]
  Location: Cytoplasm
  Evidence for the pathway: by sequence model
Member: 3-ketoacyl-CoA thiolase, gene fadI (Patl_1663), UniProt Q15VA3, EC 2.3.1.16
  an acyl-CoA + acetyl-CoA = a 3-oxoacyl-CoA + CoA [RHEA:21564]
  Location: Cytoplasm
  Evidence for the pathway: by sequence model

Pathway: fatty acid beta-oxidation (lipid metabolism) in Pseudoalteromonas atlantica (strain T6c / ATCC BAA-1087).
